ACT-709478
Type: synthetic organic

Targets:
1. Cav3.1 [CACNA1G] (channel blocker, inhibition; pIC50 8.2; human; PMID 29116786)
2. Cav3.2 [CACNA1H] (channel blocker, inhibition; pIC50 7.7; human; PMID 29116786)
3. Cav3.3 [CACNA1I] (channel blocker, inhibition; pIC50 8.1; human; PMID 29116786)